PRRC1 (Homo sapiens): relations recorded in Comparative Toxicogenomics Database
Pathway Commons computed the links between genes from records about chemicals. Many just mean that two genes share a chemical or a treatment in the cited papers.

PRRC1 has its expression controlled by INS [PMID 28628672].
PRRC1 has its state changed by OGA.
PRRC1 is affected by 17beta-hydroxy-5alpha-androstan-3-one [PMID 29581250]; 2,2',4,4'-Tetrabromodiphenyl ether [PMID 19095052]; 3-isobutyl-1-methyl-7H-xanthine [PMID 28628672]; Arsenic Trioxide [PMID 22521957]; Delta(9)-tetrahydrocannabinol [PMID 16597638, 26504004]; Lactic Acid [PMID 30851411]; N(alpha)-methyl-L-tryptophan [PMID 31054353]; aflatoxin B1 [PMID 27153756]; all-trans-retinoic acid [PMID 33167477]; aristolochic acid A [PMID 33212167]; benzo[a]pyrene [PMID 27901495]; benzo[a]pyrene diol epoxide I [PMID 19150397]; bisphenol A [PMID 25047013, 28505145, 31601247, 34186270, 37567409]; bisphenol F [PMID 28628672]; cyclosporin A [PMID 20106945]; dexamethasone [PMID 28628672]; dicrotophos [PMID 28302478]; enzyme inhibitor [PMID 23301498]; fulvestrant [PMID 31601247]; indometacin [PMID 28628672]; ivermectin [PMID 32959892]; paracetamol [PMID 26690555]; perfluorooctanoic acid [PMID 26879310]; valproic acid [PMID 23179753].